Regulon: HypR regulon
Species: Shewanella sp ANA-3
Database: RegPrecise 3
Biological process: Proline and 4-hydrohyproline utilization
Effector: Proline; 4-hydroxyproline
Regulator family: GntR/Others
Regulator locus tag: Shewana3_1582
Regulog: HypR - Shewanellaceae
Regulator type: Transcription factor
Regulation mode: activator (repressor)
Size: 1 genes in 1 operons
Method: comparative genomics reconstruction; positions are relative to the first gene's start codon

Regulated operons:
- putA. Site: ATTGTATACAAA at -77 (score 5.4). Genes: putA (Shewana3_0819): Proline dehydrogenase (EC 1.5.99.8) (Proline oxidase) / Delta-1-pyrroline-5-carboxylate dehydrogenase (EC 1.5.1.12).
